Kinetic measurements of one enzymatic reaction
Bos taurus: Serine endopeptidases (EC 3.4.21), BDMD1 (P80219). Source: Duodenase, a new serine protease of unusual specificity from bovine duodenal mucosa. Purification and properties (PMID 7867648).
  - forward direction; tissue duodenum mucosa; rate law Michaelis-Menten; pH 8, 37 °C; Km(Phe-Met-Arg-Phe-NH2) 0.0001 M, concentration(unknown compound) 7e-08 to 3e-07 M, kcat/Km(Phe-Met-Arg-Phe-NH2) 700 M^-1 s^-1, kcat 0.07 s^-1

Reaction: H2O + Phe-Met-Arg-Phe-NH2 <-> NH3 + Phe-Met-Arg-Phe (SABIO-RK)